MEGF8 (multiple EGF-like-domains 8)
Signalling relations curated in SPIKE. Organism: Homo sapiens.

- Interacts with: GFI1B (Y2H) [PMID 16713569, 17145710]; ATN1 (IP) [PMID 16713569]